Type: metabolite

Targets:
GPR17 [GPR17] (agonist; pEC50 7.4; human; PMID 21773766)
IP3R1 [ITPR1] (activator, non-selective; human; < mM range)
Kir6.1 [Kcnj8] (activator, agonist; mouse; PMID 9130167)
Kir6.1 [Kcnj8] (gating inhibitor, antagonist; mouse; PMID 9130167)
Kir6.2 [Kcnj11] (gating inhibitor, antagonist; mouse; PMID 7502040, 8630239)
KNa1.2 [Kcnt2] (gating inhibitor; rat; PMID 14684870)
P2X1 [P2RX1] (agonist; pEC50 7.2; human; PMID 12213051)
P2X2 [P2rx2] (agonist; pEC50 5.8; rat; PMID 18600475)
P2X3 [P2RX3] (agonist; pEC50 6.5; human; PMID 12213051)
P2X4 [P2RX4] (agonist; pEC50 5.9; human; PMID 10694247)
P2X4 [P2RX4] (agonist; pEC50 6.3; human; PMID 12213051)
P2X4 [P2rx4] (agonist; pEC50 6.0; mouse; PMID 12213051)
P2X4 [P2rx4] (agonist; pEC50 5.6; mouse; PMID 10694247)
P2X4 [P2rx4] (agonist; pEC50 5.3; rat; PMID 10694247)
P2X5 [P2rx5] (agonist; pEC50 6.0; rat; PMID 12213051)
P2X6 [P2rx6] (agonist; pEC50 6.0; rat; PMID 12213051)
P2X7 [P2RX7] (agonist; pEC50 3.1; human; PMID 12213051)
P2Y11 receptor [P2RY11] (agonist, full agonist; pEC50 4.2-5.6; human; PMID 10578132, 12761346, 12213051)
P2Y13 receptor [P2RY13] (agonist, full agonist; pIC50 5.4; human; PMID 12815166)
P2Y1 receptor [P2RY1] (agonist, partial agonist; pIC50 6.1-7.8; human; PMID 9154346, 12391289)
P2Y1 receptor [P2RY1] (antagonist; pKi 4.8; human; PMID 9547364)
P2Y2 receptor [P2RY2] (agonist, full agonist; pEC50 6.6-7.1; human; PMID 8564228, 11754592, 12213051)
P2Y4 receptor [P2RY4] (agonist; pEC50 5.4; human; PMID 12213051)
P2Y4 receptor [P2ry4] (agonist, partial agonist; pEC50 5.7-6.3; rat; PMID 9647463, 10779375, 12213051)
P2Y4 receptor [P2RY4] (antagonist, selective; pKd 6.2; human; PMID 10779375)
RyR1 [RYR1] (activator, non-selective; human; endogenous; mM range)
RyR2 [RYR2] (activator, non-selective; human; endogenous; mM range)
RyR3 [RYR3] (activator, non-selective; human; endogenous; mM range)
TRPM4 [Trpm4] (channel blocker, antagonist; pIC50 6.1; mouse; PMID 15670874)
TRPM4 [TRPM4] (channel blocker, antagonist; pIC50 5.8; human; PMID 14758478)
TRPM4 [TRPM4] (gating inhibitor, antagonist; pIC50 4.9; human; PMID 14758478)

Ligand: ATP